Biosynthesis of secondary metabolites (SABIO-RK pathway) (part 2 of 7)

209. D-Glucose + Sinapoylcholine <-> Choline + 1-O-Sinapoyl-beta-D-glucose
210. H2O + Sinapoylcholine <-> Choline + Sinapate
   sinapine esterase (EC 3.1.1.49): Brassica napus Q3ZFI4
   inhibitors (-): Phenylmethanesulfonyl fluoride
211. Urdamycinone B <-> 104-2
212. UDPglucose + trans-Zeatin <-> UDP + trans-Zeatin-7-beta-D-glucoside
   cytokinin 7-beta-glucosyltransferase (EC 2.4.1.118): Arabidopsis thaliana UGT76C1 (Q9FI99), UGT76C2 (Q9FIA0)
   activators (+): 1,4-Dithiothreitol
   inhibitors (-): 3-Isobutyl-1-methylxanthine; Olomoucine
213. NAD+ + H2O + L-Valine <-> NADH + H+ + NH3 + alpha-Ketovaline
   valine dehydrogenase (NADP+) (EC 1.4.1.8): Streptomyces albus vdh (O69056); Streptomyces fradiae vdh (P40176)
   phenylalanine dehydrogenase (EC 1.4.1.20): Bacillus badius pdh (Q59224); Lysinibacillus sphaericus pdh (P23307)
214. L-Valine + 2-Oxoglutarate <-> L-Glutamate + alpha-Ketovaline
   branched-chain-amino-acid transaminase (EC 2.6.1.42): Arabidopsis thaliana BCAT3 (Q9M401); Bacillus anthracis ilvE1 (Q81JD6); Bacillus cereus ilvE (Q84CY6); Bacillus subtilis ilvE (O31461), ilvK (P39576); Homo sapiens BCAT2 (O15382); Methanococcus aeolicus ilvE (A6UWA0); Rattus norvegicus Bcat2 (O35854), Bcat1 (P54690)
   activators (+): 1,4-Dithiothreitol
   cofactors: Pyridoxal phosphate
215. Pyruvate + L-Valine <-> L-Alanine + alpha-Ketovaline
216. 2-Oxoglutarate + O-Phospho-L-serine <-> L-Glutamate + 3-Phosphohydroxypyruvate
   phosphoserine transaminase (EC 2.6.1.52): Arabidopsis thaliana; Entamoeba histolytica; Escherichia coli serC (P23721); Homo sapiens PSAT1 (Q9Y617); Spinacia oleracea
   cofactors: Pyridoxal phosphate
217. H2O + O-Phospho-L-serine <-> Phosphate + L-Serine
   phosphoserine phosphatase (EC 3.1.3.3): Escherichia coli serB (P0AGB0); Rattus norvegicus Psph (Q5M819); Thermus thermophilus TT_C1695 (Q72H00)
   cofactors: Mg2+
218. H2O + O-Phospho-L-serine <-> Phosphate + Serine
   N-acylneuraminate-9-phosphatase (EC 3.1.3.29): Homo sapiens NANP (Q8TBE9)
   acid phosphatase (EC 3.1.3.2): Lupinus luteus
219. D-Mannose 6-phosphate <-> beta-D-Fructose 6-phosphate
220. D-Mannose 6-phosphate <-> D-Mannose 1-phosphate
   phosphoglucomutase (EC 5.4.2.2): Zea mays
   phosphomannomutase (EC 5.4.2.8): Oryctolagus cuniculus; Pseudomonas aeruginosa; Zea mays
   activators (+): Glucose 1,6-bisphosphate; Mg2+
221. dTDP-3-dimethylamino-3,4,6-trideoxy-D-glucose + 3-O-Mycarosylerythronolide B <-> dTDP + Erythromycin D
222. dTDP + 3-O-Mycarosylerythronolide B <-> dTDP-beta-L-mycarose + Erythronolide B
223. UDP-D-galactose + Kaempferol <-> UDP + Kaempferol 3-O-beta-D-galactoside
   kaempferol 3-O-galactosyltransferase (EC 2.4.1.234): Petunia hybrida Q9SBQ8
224. UDPgalactose + Kaempferol <-> UDP + Kaempferol 3-O-beta-D-galactoside
225. S-Adenosyl-L-methionine + Protein C-terminal S-farnesyl-L-cysteine <-> S-Adenosyl-L-homocysteine + Protein C-terminal S-farnesyl-L-cysteine methyl ester
226. NAD+ + (R)-3-(4-Hydroxyphenyl)lactate <-> NADH + H+ + 3-(4-Hydroxyphenyl)pyruvate
227. NADP+ + (R)-3-(4-Hydroxyphenyl)lactate <-> H+ + NADPH + 3-(4-Hydroxyphenyl)pyruvate
228. ATP + D-Glycerate <-> ADP + 3-Phospho-D-glycerate
   glycerate kinase (EC 2.7.1.31): Homo sapiens; Pisum sativum; Rattus norvegicus Glyctk (Q0VGK3); Secale cereale; Spinacia oleracea
   inhibitors (-): 2-Phospho-D-glycerate; Glycolate
   cofactors: Mg2+
229. NADP+ + D-Glycerate <-> H+ + NADPH + 3-Hydroxypyruvate
   hydroxypyruvate reductase (EC 1.1.1.81): Bos taurus; Escherichia coli ghrB (P37666), ghrA (P75913); Rattus norvegicus Grhpr (B0BN46); Spinacia oleracea; Zea mays
   ketol-acid reductoisomerase (EC 1.1.1.86): Escherichia coli ilvC (P05793)
   glyoxylate reductase (NADP+) (EC 1.1.1.79): Saccharomyces cerevisiae
   cofactors: Mg2+
230. ATP + D-Glycerate <-> 2-Phospho-D-glycerate + ADP
   glycerate 2-kinase (EC 2.7.1.165): Escherichia coli garK (P23524); Picrophilus torridus gck (Q6KZ25)
   Phosphotransferases with an alcohol group as acceptor (EC 2.7.1): Thermotoga maritima
   cofactors: Mg2+
231. NAD+ + D-Glycerate <-> NADH + H+ + 3-Hydroxypyruvate
   L-lactate dehydrogenase (EC 1.1.1.27): Geobacillus stearothermophilus ldh (P00344)
   hydroxypyruvate reductase (EC 1.1.1.81): Bos taurus; Rattus norvegicus Grhpr (B0BN46)
   inhibitors (-): NADP+
232. Proansamycin X <-> 34a-Deoxy-rifamycin W
233. 1-Methylpyrrolinium <-> Hygrine
234. NADP+ + Codeine <-> H+ + NADPH + 7,8-Didehydro-4,5-epoxy-3-methoxy-17-methoxy-(5_)-morphinan-6-one
   morphine 6-dehydrogenase (EC 1.1.1.218): Cavia porcellus
235. D-Glucose + Ubiquinone <-> D-Glucono-1,5-lactone + Ubiquinol
236. Succinate + Ubiquinone <-> Fumarate + Ubiquinol
   succinate dehydrogenase (ubiquinone) (EC 1.3.5.1): Escherichia coli Q1REK2
   inhibitors (-): Malonate; Oxaloacetate
237. H+ + NADPH + O2 + Kaur-16-en-18-oic acid <-> H2O + NADP+ + ent-7alpha-Hydroxykaur-16-en-19-oic acid
238. NAD+ + L-Malate <-> NADH + H+ + Oxaloacetate
   malate dehydrogenase (EC 1.1.1.37): Aquaspirillum arcticum mdh (Q9ZF99); Bos taurus MDH2 (Q32LG3); Comamonas testosteroni; Corynebacterium glutamicum mdh (Q8NN33); Cryptococcus neoformans; Echinococcus granulosus; Escherichia coli mdh (P61889); Helicobacter pylori; Homo sapiens MDH1 (P40925); Methanocaldococcus jannaschii comC (Q58820), mdh (Q60176); Methanospirillum hungatei Mhun_1155 (Q2FPC3); Methanothermobacter thermautotrophicus; Methanothermus fervidus mdh (P16142); Mycobacterium bovis mdh (A1KI28); Mycobacterium tuberculosis mdh (P9WK13); Pisum sativum; Plasmodium falciparum Q6VVP7; Saccharomyces cerevisiae MDH2 (P22133); Schistosoma mansoni P37227; Sphyraena idiastes cMDH-S (Q90YZ9); Spinacia oleracea; Sus scrofa MDH2 (P00346), MDH1 (P11708); Talaromyces emersonii mdh1 (Q8TG27), mdh1 (Q8X1C8); Thermosulfidibacter takaii mdh (A0A0S3QTC6); Thermus thermophilus mdh (P10584); Triticum aestivum Q6XEB8; Zea mays
   malate dehydrogenase (NADP+) (EC 1.1.1.82): Escherichia coli; Zea mays P15719
   malate dehydrogenase [NAD(P)+] (EC 1.1.1.299): Methanothermobacter thermautotrophicus mdh (D9PVI7)
   L-lactate dehydrogenase (EC 1.1.1.27): Geobacillus stearothermophilus; Homo sapiens
   inhibitors (-): 2-Oxoglutarate; ADP; Gossypol; Heparin; Hycanthone; Malate
239. Coenzyme A + L-Malate <-> H2O + Acetyl-CoA + Glyoxylate
   malate synthase (EC 2.3.3.9): Fomitopsis palustris; Helicobacter pylori
240. L-Malate <-> H2O + Fumarate
   fumarate hydratase (EC 4.2.1.2): Arabidopsis thaliana FUM1 (P93033), FUM2 (Q9FI53); Corynebacterium glutamicum fumC (Q8NRN8); Escherichia coli fumC (P05042), fumA (P0AC33), fumB (P14407), fumC (Q8FHA7), fumC (Q8X769); Helicobacter pylori; Homo sapiens FH (P07954); Mycobacterium bovis; Mycobacterium smegmatis; Mycobacterium tuberculosis fumC (P9WN93); Penicillium chrysogenum; Pisum sativum; Rattus norvegicus Fh (P14408); Saccharomyces cerevisiae FUM1 (P08417); Sus scrofa FH (P10173); Thermus thermophilus
   activators (+): Asparagine; Glucose 6-phosphate; Glutamine; Oxaloacetate; Pyruvate
   inhibitors (-): 2-Oxoglutarate; ADP; ATP; Acetyl-CoA; Citrate; Coenzyme A; D-Malate; D-Tartrate; GDP; GTP; Glucose 6-phosphate; Oxaloacetate; Phosphate; Phosphoenolpyruvate; Pyromellitate; Pyruvate; S-2,3-dicarboxyaziridine; Succinate; meso-Tartrate
   cofactors: [4Fe-4S] cluster
241. L-Malate + 1-O-Sinapoyl-beta-D-glucose <-> D-Glucose + Sinapoyl-(S)-malate
242. L-Malate + Acceptor <-> Oxaloacetate + Reduced acceptor
243. Pyruvate + 1D-1-Guanidino-3-amino-1,3-dideoxy-scyllo-inositol <-> L-Alanine + 1D-1-Guanidino-1-deoxy-3-dehydro-scyllo-inositol
244. (+)-cis-Isopulegone <-> Pulegone
245. Coenzyme A + Homocitrate <-> H2O + Acetyl-CoA + 2-Oxoglutarate
   homocitrate synthase (EC 2.3.3.14): Azotobacter vinelandii nifV (P05342); Saccharomyces cerevisiae LYS20 (P48570), LYS21 (Q12122); Thermus thermophilus lys20 (O87198)
   inhibitors (-): Citrate; Lysine; desulfo-CoA
246. Homocitrate <-> H2O + But-1-ene-1,2,4-tricarboxylate
   homoaconitate hydratase (EC 4.2.1.36): Methanocaldococcus jannaschii hacA (Q58409), hacB (Q58667)
   inhibitors (-): trans-Aconitate
247. 2 NADP+ + Coenzyme A + (R)-Mevalonate <-> 2 H+ + 2 NADPH + 3-Hydroxy-3-methylglutaryl-CoA
   hydroxymethylglutaryl-CoA reductase (NADPH) (EC 1.1.1.34): Arachis hypogaea; Enterococcus faecalis EF_1364 (Q835L3), mvaE (Q9FD70); Homo sapiens HMGCR (P04035); Mesocricetus auratus; Mus musculus Hmgcr (Q01237); Trypanosoma cruzi
   inhibitors (-): Fluvastatin
248. ATP + (R)-Mevalonate <-> ADP + (R)-5-Phosphomevalonate
   mevalonate kinase (EC 2.7.1.36): Arachis hypogaea; Enterococcus faecalis mvk (Q837D9), mvaK1 (Q9FD69)
   cofactors: Mg2+
249. 2 NAD+ + Coenzyme A + (R)-Mevalonate <-> 2 NADH + H+ + 3-Hydroxy-3-methylglutaryl-CoA
250. H2O + N2-Acetyl-L-ornithine <-> Acetate + L-Ornithine
   acyl-lysine deacylase (EC 3.5.1.17): Thermus thermophilus lysK (Q8VUS5)
   acetylornithine deacetylase (EC 3.5.1.16): Escherichia coli argE (P23908)
   activators (+): Co2+
   inhibitors (-): Cd2+; F-
   cofactors: Co2+; Zn2+
251. 2-Oxoglutarate + N2-Acetyl-L-ornithine <-> L-Glutamate + N-Acetyl-L-glutamate 5-semialdehyde
   acetylornithine transaminase (EC 2.6.1.11): Saccharomyces cerevisiae ARG8 (P18544); Salmonella typhimurium argD (P40732)
   cofactors: Pyridoxal phosphate
252. S-Adenosyl-L-homocysteine + Erythromycin B <-> S-Adenosyl-L-methionine + Erythromycin D
253. Carbamoyl phosphate + Descarbamoylnovobiocin <-> Phosphate + Novobiocin
254. Carbamoyl phosphate + Deacetylcephalosporin C <-> Phosphate + O-Carbamoyl-deacetylcephalosporin C
255. L-Ornithine + Carbamoyl phosphate <-> Phosphate + L-Citrulline
   ornithine carbamoyltransferase (EC 2.1.3.3): Agrobacterium tumefaciens argF (Q8UI70); Bacillus subtilis argF (P18186); Bos taurus OTC (Q9N1U7); Caretta caretta; Enterococcus faecalis ptcA (Q837U7), arcB (Q839Q5); Escherichia coli argI (P04391), argF (P06960); Gallus gallus OTC (Q9YHY9); Homo sapiens OTC (P00480); Moritella abyssi argF (Q9K4Y9); Mycobacterium smegmatis; Mycoplasma arthritidis; Nocardia lactamdurans; Pseudomonas aeruginosa arcB (P08308), argF (P11724); Pseudomonas putida arcB (P11727); Pseudomonas syringae phaseolicola argF (Q02047); Rattus norvegicus Otc (P00481); Saccharomyces cerevisiae; Salmonella typhimurium argI (Q08016); Stenella sp.; Streptomyces clavuligerus; Sus scrofa OTC (O19072); Thermus thermophilus argF (P96134); Trichomonas vaginalis
   putrescine carbamoyltransferase (EC 2.1.3.6): Enterococcus faecalis ptcA (Q837U7)
   activators (+): 1,3-Diaminoguanidine; AMP; Aminoguanidine; Ethylguanidine; Guanidinoethanol; Guanidium chloride; Guanylurea; Nitroguanidine; Phosphate; Propylguanidine; Urea
   inhibitors (-): 2-Amino-5-hydroxyvaleric acid; Arginine; Arsenate; Asparagine; Canavanine; Diaminobutyric acid; Glycine; Isoleucine; L-2,4-Diaminobutanoate; L-Alanine; L-Allylglycine; L-Arginine; L-Glutamine; L-Histidine; L-Homoarginine; L-Isoleucine; L-Leucine; L-Methionine; L-Norvaline; L-Valine; L-alpha-Aminobutyrate; Leucine; Lysine; Methionine; N(delta)-(Phosphonoacetyl)-L-ornithine; N-Phosphonoacetyl-L-ornithine; Norvaline; Pyridoxal phosphate; Serine; Spermidine; Valine; alpha-Aminobutyrate
256. ATP + Acetyl-CoA + Hydrogencarbonate <-> ADP + Phosphate + Malonyl-CoA
   acetyl-CoA carboxylase (EC 6.4.1.2): Alopecurus myosuroides; Elaeis guineensis; Escherichia coli accD (P0A9Q5), accA (P0ABD5), accB (P0ABD8), accC (P24182); Festuca rubra; Gallus gallus ACAC (P11029); Homo sapiens ACACB (O00763), ACACA (Q13085); Rattus norvegicus Acacb (Q1HEC0); Zea mays
   biotin carboxylase (EC 2.1.3.15 6.3.4.14): Mycobacterium tuberculosis accD4 (O53578), accE5 (P96886), accA3 (P96890), accD5 (P9WQH7)
   activators (+): Citrate
   inhibitors (-): Fluazifop; Moiramide B; Palmitoyl-CoA; Quizalofop
   cofactors: Biotin; Mg2+
257. ATP + Hydrogencarbonate + Propanoyl-CoA <-> ADP + Phosphate + (S)-2-Methyl-3-oxopropanoyl-CoA
   propionyl-CoA carboxylase (EC 6.4.1.3): Homo sapiens PCCA (P05165), PCCB (P05166)
   acetyl-CoA carboxylase (EC 6.4.1.2): Alopecurus myosuroides; Festuca rubra; Zea mays
258. ATP + Aminoimidazole ribotide + Hydrogencarbonate <-> ADP + Phosphate + 5-carboxyamino-1-(5-phospho-D-ribosyl)imidazole
   5-(carboxyamino)imidazole ribonucleotide synthase (EC 6.3.4.18): Escherichia coli purK (P09029), purT (P33221)
259. O2 + Reduced acceptor + Neurosporene <-> 2 H2O + Acceptor + Lycopene
260. H2O + Neurosporene <-> 1-Hydroxyneurosporene
   carotenoid 1,2-hydratase (EC 4.2.1.131): Rhodobacter capsulatus crtC (P17058); Rubrivivax gelatinosus crtC (P95619)
261. NAD+ + (S,S)-2,3-Butanediol <-> NADH + H+ + (S)-Acetoin
262. S-Adenosyl-L-methionine + Novclobiocin 105 <-> S-Adenosyl-L-homocysteine + Novclobiocin 104
263. NADP+ + dTDP-D-fucose <-> H+ + NADPH + 4,6-Dideoxy-4-oxo-dTDP-D-glucose
264. 2 H+ + Siroheme <-> Fe2+ + Sirohydrochlorin
265. 2,5,7,4'-Tetrahydroxyisoflavanone <-> H2O + Genistein
   2-hydroxyisoflavanone dehydratase (EC 4.2.1.105): Glycine max HIDH (Q5NUF3); Glycyrrhiza echinata
266. delta-Carotene <-> alpha-Carotene
267. delta-Carotene <-> Lycopene
268. NADP+ + Ergosterol <-> H+ + NADPH + Ergosta-5,7,22,24(28)-tetraen-3beta-ol
269. H2O + Oxidized dithiothreitol + Phylloquinone <-> 1,4-Dithiothreitol + Vitamin K epoxide
270. O2 + D-Ribulose 1,5-bisphosphate <-> 2-Phosphoglycolate + 3-Phospho-D-glycerate
   ribulose-bisphosphate carboxylase (EC 4.1.1.39): Bradyrhizobium diazoefficiens cbbS (Q9ZI33), cbbL (Q9ZI34)
271. Oxaloacetate + L-Arogenate <-> L-Aspartate + Prephenate
   aspartate transaminase (EC 2.6.1.1): Arabidopsis thaliana PAT (Q9SIE1); Petunia hybrida PPA-AT (E9L7A5)
   cofactors: Pyridoxal phosphate
272. NAD+ + L-Arogenate <-> NADH + H+ + L-Tyrosine + CO2
   arogenate dehydrogenase (EC 1.3.1.43): Pseudomonas aeruginosa
273. NADP+ + L-Arogenate <-> H+ + L-Tyrosine + NADPH + CO2
   arogenate dehydrogenase (NADP+) (EC 1.3.1.78): Arabidopsis thaliana TYRAAT1 (Q944B6), TYRAAT2 (Q9LMR3); Vigna radiata
   inhibitors (-): AMP; Prephenate; cis-Aconitate; p-Hydroxymercuribenzoate
274. L-Arogenate <-> H2O + L-Phenylalanine + CO2
   arogenate dehydratase (EC 4.2.1.91): Arabidopsis thaliana ADT5 (Q9FNJ8), ADT6 (Q9SGD6), ADT3 (Q9ZUY3); Nicotiana sylvestris; Pantoea agglomerans; Pseudomonas aeruginosa pheC (Q01269); Sorghum bicolor; Spinacia oleracea
   activators (+): L-Tyrosine; Tyrosine
   inhibitors (-): Prephenate
275. Oxidized ferredoxin + (3Z)-Phytochromobilin <-> Reduced ferredoxin + Biliverdin
276. L-Arginine + N1-Amidinostreptamine 6-phosphate <-> L-Ornithine + Streptidine 6-phosphate
277. NADP+ + cis-3,4-Leucopelargonidin <-> H+ + NADPH + Dihydrokaempferol
278. O2 + 2-Oxoglutarate + cis-3,4-Leucopelargonidin <-> H2O + CO2 + Succinate + Dihydrokaempferol
279. O2 + 2-Oxoglutarate + cis-3,4-Leucopelargonidin <-> 2 H2O + CO2 + Succinate + Pelargonidin
280. H+ + NADPH + cis-3,4-Leucopelargonidin <-> H2O + NADP+ + Afzelechin
281. Phytyl diphosphate + Chlorophyllide a <-> Diphosphate + Chlorophyll a
282. Homoisocitrate <-> H2O + But-1-ene-1,2,4-tricarboxylate
   homoaconitate hydratase (EC 4.2.1.36): Methanocaldococcus jannaschii hacA (Q58409), hacB (Q58667); Thermus thermophilus hacB (Q9ZND9), hacA (Q9ZNE0)
283. NAD+ + Homoisocitrate <-> NADH + H+ + CO2 + 2-Oxoadipate
   homoisocitrate dehydrogenase (EC 1.1.1.87): Thermus thermophilus
   isocitrate dehydrogenase (NADP+) (EC 1.1.1.42): Thermus thermophilus
284. Ethanol + NADP+ <-> H+ + NADPH + Acetaldehyde
   alcohol dehydrogenase (NADP+) (EC 1.1.1.2): Rana perezi ADH8 (O57380); Saccharomyces cerevisiae; Sus scrofa AKR1A1 (P50578)
   carbonyl reductase (NADPH) (EC 1.1.1.184): Cavia porcellus
   alcohol dehydrogenase (EC 1.1.1.1): Cupriavidus necator; Kluyveromyces lactis ADH3 (P49384); Pyrococcus furiosus adhA (O73949)
285. NAD+ + Ethanol <-> NADH + H+ + Acetaldehyde
   alcohol dehydrogenase (EC 1.1.1.1): Acetobacter pasteurianus; Coturnix coturnix japonica ADH1 (P19631); Cupriavidus necator; Danio rerio adh8a (Q6P0S5); Desulfovibrio gigas Q9R593; Drosophila lebanonensis Adh (P10807); Drosophila melanogaster Adh (P00334); Equus caballus P00327, P00328; Homo sapiens ADH1B (P00325), ADH1C (P00326), ADH1A (P07327), ADH4 (P08319), ADH5 (P11766); Kluyveromyces lactis ADH3 (P49384); Lactococcus lactis subsp. cremoris; Lactococcus lactis subsp. lactis; Macaca mulatta ADH1A (P28469); Mesocricetus auratus; Moraxella sp. P81786; Mus musculus Adh1 (P00329), Adh4 (Q9QYY9); Phaseolus vulgaris; Rattus norvegicus Adh5 (P12711); Saccharomyces cerevisiae ADH1 (P00330), ADH4 (P10127), ADH5 (P38113); Saimiri sciureus; Struthio camelus ADH4 (P80468); Sulfolobus solfataricus adh (P39462); Zea mays
   carbonyl reductase (NADPH) (EC 1.1.1.184): Cavia porcellus
   S-(hydroxymethyl)glutathione dehydrogenase (EC 1.1.1.284): Homo sapiens ADH5 (P11766)
   methanol dehydrogenase (EC 1.1.1.244): Bacillus methanolicus mdh (P31005), act (Q8KP10)
   activators (+): Mg2+; Octanoate
   inhibitors (-): 1,10-Phenanthroline; 2-Chloroethanol; 3-Acetylpyridine-adenine dinucleotide; 5alpha-Androstane-17beta-ol-3-one; ADP; ADPribose; AMP; ATP; Biochanin; Daidzein; Fomepizole; Genistein; Isobutyramide; Octanoate; Pyrazole; Testosterone; Tetramethylen sulfoxide; Tetramethylene sulfoxid; Trifluoroethanol; o-Phenantroline
   cofactors: Mg2+; Zn2+
286. ATP + Coenzyme A + 2-Succinylbenzoate <-> Diphosphate + AMP + 2-Succinylbenzoyl-CoA
287. H2O + 2-Succinylbenzoate <-> 2-Succinyl-6-hydroxy-2,4-cyclohexadiene-1-carboxylate
   Hydro-lyases (EC 4.2.1): Escherichia coli menC (P29208); Geobacillus kaustophilus menC (Q5L1G9)
   o-succinylbenzoate synthase (EC 4.2.1.113): Amycolatopsis sp. Aaar (Q44244); Bacillus subtilis menC (O34514); Escherichia coli menC (P29208), ycjG (P51981)
   inhibitors (-): Salicylhydroxamic acid
288. NAD+ + L-Lactate <-> Pyruvate + NADH + H+
   L-lactate dehydrogenase (EC 1.1.1.27): Acholeplasma laidlawii; Anas platyrhynchos LDHB (P13743); Bacillus subtilis ldh (P13714); Bos taurus LDHA (P19858), LDHB (Q5E9B1); Bufo calamita; Enterococcus faecalis ldh2 (Q838C9), ldh1 (Q839C1); Escherichia coli metB (P00935); Gallus gallus LDHB (P00337), LDHA (P00340); Geobacillus stearothermophilus ldh (P00344); Hippoglossus stenolepis; Homo sapiens LDHA (P00338), LDHB (P07195); Ipomoea batatas; Lactobacillus brevis; Lactobacillus casei ldh (P00343); Lactobacillus curvatus; Lactobacillus helveticus ldh (O32765); Lactobacillus pentosus ldh (P56511); Lactobacillus plantarum ldh1 (P56512); Lactococcus lactis ldh (A2RKA4), ldh (D8KFT1), ldh (P0CI34); Lactococcus lactis subsp. cremoris ldh1 (P04034), ldh2 (P0C2T6), ldh (P0CI34); Lactococcus lactis subsp. lactis ldh1 (Q01462), ldh3 (Q9CGG8), ldh2 (Q9CII4); Leuconostoc mesenteroides; Meleagris gallopavo; Molinema dessetae; Mus musculus; Oenococcus oeni; Oryctolagus cuniculus LDHB (P13490), LDHA (P13491); Pediococcus damnosus; Pediococcus pentosaceus; Phasianus colchicus; Plasmodium berghei; Plasmodium falciparum P13774, Q27743, Q6VVP7, LDH-P (Q71T02), Q76NM3; Plasmodium malariae Q6JH31; Plasmodium ovale Q6JH32; Plasmodium vivax LDH (Q4PRK9), Q6JH30; Pterocnemia pennata; Rana catesbeiana; Rana perezi; Rattus norvegicus; Schistosoma mansoni; Sphyraena argentea ldha (O13276); Sphyraena barracuda; Sphyraena idiastes ldha (O13277); Sphyraena lucasana ldha (O13278); Squalus acanthias ldha (P00341); Streptococcus mutans ldh (P26283); Streptococcus pyogenes; Streptococcus pyogenes serotype M49 ldh (B5XLJ8); Struthio camelus; Sus scrofa LDHB (P00336); Thunnus sp.; Toxoplasma gondii
   D-lactate dehydrogenase (EC 1.1.1.28): Rattus norvegicus
   With NAD(+) or NADP(+) as acceptor (EC 1.1.1): Lactobacillus confusus P14295
   activators (+): 2-Oxoglutarate; Co2+; FDP; Fructose 1,6-bisphosphate; Mn2+; Oxamate; Phosphate
   inhibitors (-): 1,1'-Dideoxygossylic acid; 2-Oxoglutarate; 3-Pyridinealdehyde dinucleotide; 7-Benzoyl-2,3-dihydroxy-6-methyl-4-n-propyl-1-naphthoic acid; ADP; ATP; Cupric sulfate; Deamino-NAD+; Gossylic iminolactone; Gossylic lactone; Gossylic nitrile 1,1'-diacetate; Gossylic nitrile 1,1'-divalerate; Gossypol; Hycanthone; Mercuric chloride; N-4-Methylbenzyloxamic acid; Oxalate; Oxamate; Phosphate; Phosphoenolpyruvate; p-Hydroxymercuribenzoate; thio-NAD+
   cofactors: Mg2+
289. 4-Hydroxybenzoate + n Polyisopentenylpyrophosphate <-> n Diphosphate + 4-Hydroxy-3-polyprenylbenzoate
290. O2 + 2-Oxoglutarate + Gibberellin A24 <-> CO2 + Succinate + Gibberellin A36
291. Gibberellin A24 <-> CO2 + Gibberellin A9
   With 2-oxoglutarate as one donor, and incorporation of one atom of oxygen into each donor (EC 1.14.11): Triticum aestivum GA20ox1D (O04705)
292. H2O + Atropine <-> Tropine + Tropate
293. NAD+ + 3-(4-Hydroxyphenyl)lactate <-> NADH + H+ + 3-(4-Hydroxyphenyl)pyruvate
   diiodophenylpyruvate reductase (EC 1.1.1.96): Bos taurus
   malate dehydrogenase (EC 1.1.1.37): Trypanosoma cruzi
294. (S)-2-Acetolactate <-> CO2 + (R)-Acetoin
295. (S)-2-Acetolactate <-> 3-Hydroxy-3-methyl-2-oxobutanoate
296. CO2 + (S)-2-Acetolactate <-> 2 Pyruvate
   acetolactate synthase (EC 2.2.1.6): Escherichia coli ilvM (P0ADG1), ilvG (P0DP90)
   inhibitors (-): 2-Oxobutyrate; Benzaldehyde
297. NADP+ + dTDP-6-deoxy-L-talose <-> H+ + NADPH + dTDP-4-dehydro-beta-L-rhamnose
298. Isonocardicin A <-> Nocardicin A
299. UDPglucose + Delphinidin <-> UDP + Delphinidin 3-O-glucoside
300. UDP-D-glucose + Delphinidin <-> UDP + Delphinidin 3-O-glucoside
301. 1-(2-Carboxyphenylamino)-1-deoxy-D-ribulose 5-phosphate <-> H2O + CO2 + (3-Indolyl)-glycerol phosphate
   indole-3-glycerol-phosphate synthase (EC 4.1.1.48): Bacillus subtilis trpC (P03964); Escherichia coli trpC (P00909); Mycobacterium tuberculosis trpC (P9WFX7); Pseudomonas aeruginosa trpC (P20577); Pyrococcus furiosus; Saccharomyces cerevisiae TRP2 (P00899), TRP3 (P00937); Sulfolobus solfataricus trpC (Q06121); Thermotoga maritima trpC (Q56319)
   inhibitors (-): 1-[(2-Carboxyphenyl)amino]-1-deoxy-5-O-phosphono-D-ribitol; Phosphate
302. S-Adenosyl-L-methionine + 16-Methoxy-2,3-dihydro-3-hydroxytabersonine <-> S-Adenosyl-L-homocysteine + Desacetoxyvindoline
303. S-Adenosyl-L-methionine + Premithramycin A3' <-> H+ + S-Adenosyl-L-homocysteine + Premithramycin A3
   Methyltransferases (EC 2.1.1): Streptomyces argillaceus mtmMII (Q194P8)
304. Benzoyl-CoA + 10-Deacetyl-2-debenzoylbaccatin III <-> Coenzyme A + 10-Deacetylbaccatin III
305. H2O + Dodecanoyl-[acyl-carrier protein] <-> Holo-[acyl-carrier protein] + Dodecanoate
   dodecanoyl-[acyl-carrier-protein] hydrolase (EC 3.1.2.21): Umbellularia californica FATB1 (Q41635)
306. Glutaryl-CoA + Electron-transferring flavoprotein <-> CO2 + Crotonoyl-CoA + Reduced electron-transferring flavoprotein
   glutaryl-CoA dehydrogenase (EC 1.3.8.6): Homo sapiens GCDH (Q92947); Sus scrofa
307. 3 Malonyl-CoA + N-Methylanthraniloyl-CoA <-> H2O + 4 Coenzyme A + 3 CO2 + 1,3-Dihydroxy-N-methyl-acridone
   acridone synthase (EC 2.3.1.159): Ruta graveolens ACS2 (Q9FSC0)
308. beta-Carotene <-> Echinenone
309. 2,7,4'-Trihydroxyisoflavanone <-> H2O + Daidzein
   2-hydroxyisoflavanone dehydratase (EC 4.2.1.105): Glycine max HIDH (Q5NUF3); Glycyrrhiza echinata
310. Coumermycin D + 2 5-Methyl-pyrrole-2-carboxyl-[pcp] <-> Coumermycin A1
311. Novclobiocin 104 + 5-Methyl-pyrrole-2-carboxyl-[pcp] <-> Clorobiocin
312. ATP + Sulfate <-> Diphosphate + Adenylylsulfate
   sulfate adenylyltransferase (EC 2.7.7.4): Escherichia coli cysD (P21156), cysN (P23845); Homo sapiens PAPSS1 (O43252); Penicillium chrysogenum met3 (Q12650); Saccharomyces cerevisiae; Spinacia oleracea
   inhibitors (-): ADP; AMP; Adenosine 3',5'-bisphosphate; Adenosine 5'-monosulfate; Adenosine 5'-phosphoramidate; Chlorate; NAD+; beta-Fluoro-ADP; beta-Methylene adenylylsulfate
   cofactors: Mg2+
313. S-Adenosyl-L-methionine + 7-Methylxanthine <-> S-Adenosyl-L-homocysteine + Theobromine
   caffeine synthase (EC 2.1.1.160): Camellia sinensis TCS1 (Q9FZN8); Coffea arabica
   theobromine synthase (EC 2.1.1.159): Coffea arabica MXMT1 (Q9AVJ9)
   Methyltransferases (EC 2.1.1): Camellia assamica TCS (A0A6C0WW36)
314. O2 + 2 D-Urobilinogen <-> 2 H2O + 2 D-Urobilin
315. S-Adenosyl-L-homocysteine + Cephamycin C <-> S-Adenosyl-L-methionine + 7a-Hydroxy-o-carbamoyl-deacetylcephalosporin C
316. L-2-Aminoadipate adenylate + Holo-Lys2 <-> AMP + alpha-Aminoadipoyl-S-acyl enzyme
317. (S)-3-Hydroxybutanoyl-CoA <-> H2O + Crotonoyl-CoA
   3-hydroxypropionyl-CoA dehydratase (EC 4.2.1.116): Metallosphaera sedula atpA (A4Y189)
   enoyl-CoA hydratase (EC 4.2.1.17): Arabidopsis thaliana; Bos taurus ECHS1 (Q58DM8); Homo sapiens ECHS1 (P30084), EHHADH (Q08426)
   inhibitors (-): Acetoacetyl-CoA
318. NAD+ + (S)-3-Hydroxybutanoyl-CoA <-> NADH + H+ + Acetoacetyl-CoA
   3-hydroxyacyl-CoA dehydrogenase (EC 1.1.1.35): Escherichia coli fadA (P21151), fadB (P21177); Homo sapiens HSD17B10 (Q99714); Rattus norvegicus
   3-hydroxy-2-methylbutyryl-CoA dehydrogenase (EC 1.1.1.178): Rattus norvegicus
319. 3'-Phosphoadenylyl sulfate + Desulfoglucotropeolin <-> Adenosine 3',5'-bisphosphate + Glucotropeolin
320. H2O + 2,3,4,5-Tetrahydropyridine-2-carboxylate <-> L-2-Aminoadipate 6-semialdehyde
321. NAD+ + (-)-Shikimate <-> NADH + H+ + (-)-3-Dehydroshikimate
   hydroxycyclohexanecarboxylate dehydrogenase (EC 1.1.1.166): Lactobacillus plantarum
322. NADP+ + 14-Demethyllanosterol <-> H+ + NADPH + 4,4-Dimethyl-5alpha-cholesta-8,14,24-trien-3beta-ol
323. Acetyl-CoA + Propanoyl-CoA <-> Coenzyme A + 2-Methylacetoacetyl-CoA
   acetyl-CoA C-acetyltransferase (EC 2.3.1.9): Homo sapiens ACAT1 (P24752)
   activators (+): KCl; NaCl
324. L-Homocysteine + 5-Methyltetrahydropteroyltri-L-glutamate <-> L-Methionine + Tetrahydropteroyltri-L-glutamate
325. epsilon-Rhodomycinone + dTDP-beta-L-daunosamine <-> dTDP + Rhodomycin D
326. Tetracenomycin F2 <-> Tetracenomycin F1
327. AMP + NTP <-> ADP + NDP
328. dTDP-D-mycaminose + Tylactone <-> dTDP + 5-O-beta-D-Mycaminosyltylactone
329. Coenzyme A + 2-Isopropylmalate <-> H2O + Acetyl-CoA + alpha-Ketovaline
   2-isopropylmalate synthase (EC 2.3.3.13): Mycobacterium tuberculosis leuA (P9WQB3)
   activators (+): Ca2+; Co2+; K+; Li+; Mg2+; Mn2+; NH4+; Na+; Rb+
   inhibitors (-): (S)-2-Hydroxyisovalerate; Zn2+; dethio-CoA
330. 2-Isopropylmalate <-> H2O + 2-Isopropylmaleate
   3-isopropylmalate dehydratase (EC 4.2.1.33): Methanocaldococcus jannaschii leuC (P81291), leuD (Q58673)
331. H2O + Spheroidene <-> Hydroxyspheroidene
   carotenoid 1,2-hydratase (EC 4.2.1.131): Rubrivivax gelatinosus crtC (P95619)
332. D-Glucose 1-phosphate + dTTP <-> Diphosphate + dTDPglucose
   UTP---glucose-1-phosphate uridylyltransferase (EC 2.7.7.9): Escherichia coli
333. alpha-D-Glucose 1-phosphate + dTTP <-> Diphosphate + dTDP-D-glucose
   glucose-1-phosphate thymidylyltransferase (EC 2.7.7.24): Aneurinibacillus thermoaerophilus rmlA (Q9AGY4); Salmonella typhimurium rmlA (P26393)
   cofactors: Mg2+
334. Malonyl-CoA + Pelargonidin 3-O-(6-caffeoyl-beta-D-glucoside) 5-O-beta-D-glucoside <-> Coenzyme A + 4'''-Demalonylsalvianin
335. 2-Phosphoglycerate <-> Glycerate 3-phosphate
   phosphoglycerate mutase (2,3-diphosphoglycerate-dependent) (EC 5.4.2.11): Amycolatopsis methanolica A0A076MNR5; Equus caballus; Gallus gallus PGAM1 (Q5ZLN1); Homo sapiens PGAM1 (P18669); Rattus norvegicus Pgam2 (P16290); Saccharomyces cerevisiae GPM1 (P00950); Sus scrofa
   phosphoglycerate mutase (2,3-diphosphoglycerate-independent) (EC 5.4.2.12): Entamoeba histolytica
   activators (+): 2,3-Bisphospho-D-glycerate; 2,3-Bisphosphoglycerate; ADP; Mg2+
   inhibitors (-): 2,3-Bisphosphoglycerate; 2-Phosphoglycolate; KCl; Phosphate
   cofactors: 2,3-Bisphosphoglycerate
336. H+ + NADPH + O2 + trans-5-O-(4-Coumaroyl)-D-quinate <-> H2O + NADP+ + trans-5-O-caffeoyl-D-quinate
   Acting on paired donors with incorporation of molecular oxygen (EC 1.14): Arabidopsis thaliana CYP98A3 (O22203)
337. ATP + 3-Amino-4,7-dihydroxy-8-methylcoumarin + 3-Methylpyrrole-2,4-dicarboxylic acid <-> Diphosphate + AMP + Coumeroic acid
338. ATP + 3-Amino-4,7-dihydroxy-8-methylcoumarin + Coumeroic acid <-> Diphosphate + AMP + Coumermic acid
339. Riboflavin-5-phosphate + (S)-4-Hydroxymandelate <-> Reduced FMN + 4-Hydroxyphenylglyoxylate
340. S-Adenosyl-L-methionine + Zymosterol <-> S-Adenosyl-L-homocysteine + 24-Methylene-5alpha-cholest-8-en-3beta-ol
   sterol 24-C-methyltransferase (EC 2.1.1.41): Glycine max Q43445; Saccharomyces cerevisiae ERG6 (P25087)
341. H2O + 5-Amino-6-(5'-phosphoribitylamino)uracil <-> Phosphate + 4-(1-D-Ribitylamino)-5-amino-2,6-dihydroxypyrimidine
   5-amino-6-(5-phospho-D-ribitylamino)uracil phosphatase (EC 3.1.3.104): Bacillus subtilis yfnB (O06480), ntdB (O07565), ycsE (P42962), yxeH (P54947), yitU (P70947), ywtE (P96741)
   activators (+): Ba2+; Ca2+; Cd2+; Cu2+; Fe2+; Mg2+; Mn2+; Ni2+; Zn2+
342. NADP+ + 5-Amino-6-(5'-phosphoribitylamino)uracil <-> H+ + NADPH + 5-Amino-6-(5'-phosphoribosylamino)uracil
   5-amino-6-(5-phosphoribosylamino)uracil reductase (EC 1.1.1.193): Escherichia coli ribD (P25539)
   inhibitors (-): Isoniazid-NADP
   cofactors: Zn2+
343. UDP + Linamarin <-> UDP-D-glucose + Acetone cyanohydrin
344. UDP + Linamarin <-> UDPglucose + Acetone cyanohydrin
345. CO2 + Anabasine <-> Nicotinate + Piperideine
346. H+ + NADPH + O2 + Dihydrosanguinarine <-> H2O + NADP+ + 10-Hydroxydihydrosanguinarine
347. Acetyl-CoA + Phosphinothricin <-> Coenzyme A + N-Acetylphosphinothricin
   phosphinothricin acetyltransferase (EC 2.3.1.183): Streptomyces coelicolor bar (P21861); Streptomyces hygroscopicus bar (P16426)
348. O2 + Dopaxanthin <-> 2 H2O + Dopaxanthinquinone
   monophenol monooxygenase (EC 1.14.18.1): Agaricus bisporus PPO2 (O42713)
349. H2O + N1-(5-Phospho-D-ribosyl)-AMP <-> 5-(5-Phospho-D-ribosylaminoformimino)-1-(5-phosphoribosyl)-imidazole-4-carboxamide
350. 2,3-Dihydroxy-3-methylbutanoate <-> H2O + alpha-Ketovaline
   dihydroxy-acid dehydratase (EC 4.2.1.9): Spinacia oleracea
351. NADP+ + Coenzyme A + Long-chain aldehyde <-> H+ + NADPH + Long-chain acyl-CoA
352. NADP+ + (4R)-Ipsdienol <-> H+ + NADPH + Ipsdienone
   ipsdienol dehydrogenase (EC 1.1.1.386): Ips pini IDOLDH (G5DGA8)
353. H+ + NADPH + O2 + 7-Deoxyloganate <-> H2O + NADP+ + Loganate
   7-deoxyloganate 7-hydroxylase (EC 1.14.14.85): Catharanthus roseus 7DLH (U5NE19)
354. 2 H2O + NADP+ + (S)-Canadine <-> H+ + NADPH + O2 + 5,8,13,13a-Tetrahydrocolumbamine
   (S)-canadine synthase (EC 1.14.19.68): Coptis japonica CYP719A1 (Q948Y1)
   inhibitors (-): (S)-Scoulerine
355. H2O + (R)-Prunasin <-> D-Glucose + Mandelonitrile
   beta-glucosidase (EC 3.2.1.21): Oryza sativa BGLU7 (Q75I93)
356. D-Glucose + (R)-Prunasin <-> H2O + (R)-Amygdalin
   beta-glucosidase (EC 3.2.1.21): Arabidopsis thaliana BGLU46 (O80690); Oryza sativa BGLU7 (Q75I93)
357. S-Adenosyl-L-methionine + 6-Demethylsterigmatocystin <-> S-Adenosyl-L-homocysteine + Sterigmatocystin
358. L-Tyrosine + O2 + Tetrahydrobiopterin <-> L-Dopa + 4a-Hydroxytetrahydrobiopterin
   tyrosine 3-monooxygenase (EC 1.14.16.2): Bos taurus TH (P17289); Homo sapiens TH (P07101); Mucuna pruriens var. utilis; Rattus norvegicus Th (P04177)
   inhibitors (-): L-Phenylalanine
   cofactors: 6,7-Dimethyl-tetrahydropteridine; Fe2+
359. L-Leucine + 2-Oxoglutarate <-> L-Glutamate + 4-Methyl-2-oxopentanoate
   branched-chain-amino-acid transaminase (EC 2.6.1.42): Arabidopsis thaliana BCAT4 (Q9LE06), BCAT3 (Q9M401), BCAT2 (Q9M439); Bacillus anthracis ilvE1 (Q81JD6); Bacillus brevis; Bacillus cereus ilvE (Q84CY6); Bacillus subtilis ilvE (O31461), ilvK (P39576); Homo sapiens BCAT2 (O15382), BCAT1 (P54687); Methanococcus aeolicus ilvE (A6UWA0); Rattus norvegicus Bcat1 (P54690)
   aromatic-amino-acid transaminase (EC 2.6.1.57): Bacillus brevis
   aspartate transaminase (EC 2.6.1.1): Bacillus brevis
   methionine transaminase (EC 2.6.1.88): Arabidopsis thaliana BCAT4 (Q9LE06)
   2-aminoadipate transaminase (EC 2.6.1.39): Thermus thermophilus lysN (Q72LL6)
   activators (+): 1,4-Dithiothreitol
   inhibitors (-): Gabapentin
   cofactors: Pyridoxal phosphate
360. NAD+ + H2O + L-Leucine <-> NADH + H+ + NH3 + 4-Methyl-2-oxopentanoate
   phenylalanine dehydrogenase (EC 1.4.1.20): Bacillus badius pdh (Q59224); Lysinibacillus sphaericus pdh (P23307); Thermoactinomyces intermedius pdh (P22823)
   valine dehydrogenase (NADP+) (EC 1.4.1.8): Streptomyces fradiae vdh (P40176)
361. (S)-DNPA <-> 5-Deoxodihydrokalafungin
362. S-Adenosyl-L-methionine + gamma-Tocopherol <-> S-Adenosyl-L-homocysteine + alpha-Tocopherol
363. NADP+ + 2-trans,6-trans-Farnesol <-> H+ + NADPH + 2-trans,6-trans-Farnesal
364. 3-Hydroxy-3-(4-methylpent-3-en-1-yl)glutaryl-CoA <-> H2O + 3-(4-Methylpent-3-en-1-yl)-pent-2-enedioyl-CoA
365. dTDP-D-desosamine + Narbonolide <-> dTDP + Narbomycin
366. NADP+ + Divinyl chlorophyllide a <-> H+ + NADPH + Divinylprotochlorophyllide
367. Acetyl-CoA + Serotonin <-> Coenzyme A + N-Acetylserotonin
   aralkylamine N-acetyltransferase (EC 2.3.1.87): Homo sapiens AANAT (Q16613); Oryza sativa SNAT1 (Q5KQI6); Ovis aries AANAT (Q29495); Rattus norvegicus Aanat (Q64666)
368. NADP+ + Pseudotropine <-> H+ + NADPH + Tropinone
   tropinone reductase II (EC 1.1.1.236): Datura stramonium TR2 (P50163)
369. dTDP-4-oxo-2,6-dideoxy-D-allose <-> dTDP-4-oxo-2,6-dideoxy-L-mannose
370. S-Adenosyl-L-methionine + Chavicol <-> S-Adenosyl-L-homocysteine + Estragole
   (iso)eugenol O-methyltransferase (EC 2.1.1.146): Ocimum basilicum EOMT1 (Q93WU2), CVOMT1 (Q93WU3)
371. S-Adenosyl-L-methionine + 24-Methylene lophenol <-> S-Adenosyl-L-homocysteine + 24-Ethylidene lophenol
   sterol 24-C-methyltransferase (EC 2.1.1.41): Glycine max Q43445
   inhibitors (-): Sitosterol
372. 2 H+ + 2 Reduced ferredoxin + Red chlorophyll catabolite <-> 2 Oxidized ferredoxin + Primary fluorescent chlorophyll catabolite
   red chlorophyll catabolite reductase (EC 1.3.7.12): Hordeum vulgare rccR (Q9MTQ6)
373. L-Histidinol phosphate + 2-Oxoglutarate <-> L-Glutamate + 3-(Imidazol-4-yl)-2-oxopropyl phosphate
   histidinol-phosphate transaminase (EC 2.6.1.9): Thermotoga maritima hisC (Q9X0D0); Zymomonas mobilis
374. H2O + L-Histidinol phosphate <-> Phosphate + L-Histidinol
   histidinol-phosphatase (EC 3.1.3.15): Escherichia coli hisB (Q9S5G5)
   cofactors: Co2+; Mg2+; Mn2+; Zn2+
375. dTDP-L-olivose + Oleandolide <-> dTDP + L-Olivosyl-oleandolide
376. D-Glyceraldehyde 3-phosphate + Sedoheptulose 7-phosphate <-> D-Ribose 5-phosphate + D-Xylulose 5-phosphate
   transketolase (EC 2.2.1.1): Homo sapiens TKT (P29401); Rhodobacter sphaeroides; Saccharomyces cerevisiae TKL1 (P23254), TKL2 (P33315)
   (EC -): Zea mays
   cofactors: Thiamine diphosphate
377. L-Homocysteine + 5-Methyltetrahydrofolate <-> L-Methionine + 5,6,7,8-Tetrahydrofolate
   methionine synthase (EC 2.1.1.13): Sus scrofa Q9MYZ4
378. Glucose 1-phosphate <-> Glucose 6-phosphate
   phosphoglucomutase (EC 5.4.2.2): Homo sapiens PGM1 (P36871), PGM2L1 (Q6PCE3), PGM2 (Q96G03); Saccharomyces cerevisiae; Triticum aestivum PGM (Q8VX48)
   activators (+): Glucose 1,6-bisphosphate
   inhibitors (-): 2,3-Bisphosphoglycerate; Fructose bisphosphate; Fructose-1,6-bisphosphatase
   cofactors: Glucose 1,6-bisphosphate; Mg2+
379. H2O + (7R)-7-(4-Carboxybutanamido)cephalosporanate <-> Glutarate + 7-Aminocephalosporanic acid
   glutaryl-7-aminocephalosporanic-acid acylase (EC 3.5.1.93): Pseudomonas reinekei
380. dTDP-L-dihydrostreptose + Streptidine 6-phosphate <-> dTDP + O-1,4-alpha-L-Dihydrostreptosyl-streptidine 6-phosphate
381. NAD+ + L-Galactose <-> NADH + H+ + L-Galactono-1,4-lactone
   D-threo-aldose 1-dehydrogenase (EC 1.1.1.122): Sus scrofa
382. NAD+ + erythro-2,3-Butanediol <-> NADH + H+ + (S)-Acetoin
   (R,R)-butanediol dehydrogenase (EC 1.1.1.4): Saccharomyces cerevisiae
383. O2 + 2-Oxoglutarate + L-Hyoscyamine <-> CO2 + Succinate + (6S)-Hydroxyhyoscyamine
   hyoscyamine (6S)-dioxygenase (EC 1.14.11.11): Anisodus tanguticus; Hyoscyamus niger H6H (P24397)
   activators (+): Catalase; L-Ascorbate
   inhibitors (-): 3,4-Dihydroxybenzoate; Pyridine 2,4-dicarboxylate
   cofactors: Fe2+
384. 1-Carboxyvinyl carboxyphosphonate <-> CO2 + 3-(Hydrohydroxyphosphoryl)pyruvate
385. NAD+ + 6-endo-Hydroxycineole <-> NADH + H+ + 6-Oxocineole
386. UDP-D-glucose + DIBOA <-> UDP + DIBOA glucoside
   2,4-dihydroxy-7-methoxy-2H-1,4-benzoxazin-3(4H)-one 2-D-glucosyltransferase (EC 2.4.1.202): Zea mays BX9 (B4G072)
387. O2 + delta(L-2-Aminoadipyl)-L-cysteinyl-D-valine <-> 2 H2O + Isopenicillin N
   isopenicillin-N synthase (EC 1.21.3.1): Cephalosporium acremonium
388. H+ + NADPH + O2 + (4R)-Dihydrocarvone <-> H2O + NADP+ + (4R,7R)-4-Isopropenyl-7-methyl-2-oxo-oxepanone
   monocyclic monoterpene ketone monooxygenase (EC 1.14.13.105): Rhodococcus erythropolis P82679
   inhibitors (-): ATP
389. S-Adenosyl-L-methionine + Caffeate <-> S-Adenosyl-L-homocysteine + Ferulate
   caffeate O-methyltransferase (EC 2.1.1.68): Clarkia breweri IEMT1 (O04385), COMT (O23760); Ocimum basilicum COMT1 (Q9XGW0); Triticum aestivum OMT2 (Q38J50)
   (iso)eugenol O-methyltransferase (EC 2.1.1.146): Clarkia breweri IEMT1 (O04385)
390. Urdamycinone F <-> H2O + Aquayamycin
391. Prephytoene diphosphate <-> Diphosphate + Phytoene
   phytoene synthase (EC 2.5.1.32): Capsicum annuum PSY1 (P37272)
   cofactors: Mn2+
392. L-Glutamate + dTDP-3-oxo-4,6-dideoxy-D-glucose <-> dTDP-3-amino-3,4,6-trideoxy-D-glucose + 2-Oxoglutarate
393. H2O + 4-Hydroxybenzoyl-CoA <-> Coenzyme A + 4-Hydroxybenzoate
   4-hydroxybenzoyl-CoA thioesterase (EC 3.1.2.23): Arthrobacter sp. fcbC (Q04416); Bacillus halodurans BH1999 (Q9KBC9); Pseudomonas reinekei P56653; Pseudomonas sp. P56653
   palmitoyl-CoA hydrolase (EC 3.1.2.2): Homo sapiens THEM4 (Q5T1C6)
   Thiolester hydrolases (EC 3.1.2): Escherichia coli entH (P0A8Y8)
   inhibitors (-): 4-Hydroxybenzyl-CoA; 4-Hydroxyphenacyl-CoA
394. ATP + Formate + 5'-Phosphoribosylglycinamide <-> ADP + Phosphate + 5'-Phosphoribosyl-N-formylglycinamide
   Hydroxymethyl-, formyl- and related transferases (EC 2.1.2): Escherichia coli purT (P33221)
395. L-Glutamine + 2,4,6/3,5-Pentahydroxycyclohexanone <-> 2-Oxoglutaramate + 1-Amino-1-deoxy-scyllo-inositol